HTR1B-MC4R complex
Homo sapiens, CORUM

Synonyms: 5HTR(1B)-MC4R complex
Functions: melanocortin receptor activity; G protein-coupled receptor signaling pathway; serotonin receptor signaling pathway; G protein-coupled serotonin receptor signaling pathway
Cell line: COS-7 cells
Purification: enzyme linked immunosorbent assay
Reference: PMID 20054210

Subunits (2):
- HTR1B (5-hydroxytryptamine receptor 1B): 5-hydroxytryptamine receptor 1B
- MC4R (melanocortin 4 receptor): Melanocortin receptor 4
